4-hydroxyproline betaine 2-epimerase (EC 5.1.1.22): catalytic mechanism

Catalyses the 2-epimerisation of trans-4-hydroxy-L-proline betaine (tHyp-B) to cis-4-hydroxy-D-proline betaine (cHyp-B). These enzymes are involved in a catabolic pathway that degrades tHyp-B to alpha-ketoglutarate. This pathway would permit the utilisation of tHyp-B as a carbon and nitrogen source in the absence of osmotic stress, since tHyp-B functions as an osmolyte and is not catabolised when it is needed as osmoprotectant. Can also catalyse the racemisation of L-proline betaine.
Reference protein: 4-hydroxyproline betaine 2-epimerase, hpbD (Q0FPQ4) of Salipiger bermudensis (strain DSM 26914 / JCM 13377 / KCTC 12554 / HTCC2601) (Pelagibaca bermudensis)
Reaction: trans-4-hydroxy-L-proline betaine (CHEBI:85533) => cis-4-hydroxy-D-proline betaine (CHEBI:85534)

Mechanism proposal 1 (rating 3 of 3): The exact mechanism of this protein has yet to be elucidated. However, as it is a member of the enolase superfamily the mechanism can be inferred as: initial abstraction of a proton from the carbon alpha to the carbonyl group. The intermediate is then reprotonated from the opposite face to complete the racemisation.
Step 1. 
References: Discovery of new enzymes and metabolic pathways by using structure and genome context. (PMID:24056934)

Catalytic residues:
- Lys163 (Lys163 in PDB 4h2h chain A, CATH 3.20.20.120): proton shuttle (general acid/base)
- Asp193 (Asp193 in PDB 4h2h chain A, CATH 3.20.20.120): metal ligand
- Glu218 (Glu218 in PDB 4h2h chain A, CATH 3.20.20.120): metal ligand
- Asp241 (Asp241 in PDB 4h2h chain A, CATH 3.20.20.120): metal ligand
- Trp320 (Trp320 in PDB 4h2h chain A, CATH 3.20.20.120): electrostatic stabiliser
- Lys265 (Lys265 in PDB 4h2h chain A, CATH 3.20.20.120): proton shuttle (general acid/base)
